Caspeta2012 - Genome-scale metabolic network of Pichia stipitis (iSS884) (BioModels MODEL1507180022): Reactions with no subsystem (part 6 of 8)
Organism: Scheffersomyces stipitis
1086 reactions and 806 genes.

691. 4-imidazolone-5-propanoate amidohydrolase
   4-Imidazolone-5-propanoate_C6H8N2O3 + H2O_H2O → N-Formimino-L-glutamate_C6H10N2O4  (cytosol)

692. dCMP aminohydrolase
   dCMP_C9H14N3O7P + H2O_H2O → NH3_NH3 + dUMP_C9H13N2O8P  (cytosol)
   Genes: PICST_34441

693. GTP 8,9-hydrolase
   GTP_C10H16N5O14P3 + H2O_H2O → Formamidopyrimidine nucleoside triphosphate_C10H18N5O15P3  (cytosol)
   Genes: PICST_34960

694. formamidopyrimidine nucleoside triphosphate amidohydrolase
   Formamidopyrimidine nucleoside triphosphate_C10H18N5O15P3 + H2O_H2O → Formate_CH2O2 + 2,5-Diaminopyrimidine nucleoside triphosphate_C9H18N5O14P3  (cytosol)
   Genes: PICST_34960

695. 2,5-Diaminopyrimidine nucleoside triphosphate mutase
   2,5-Diaminopyrimidine nucleoside triphosphate_C9H18N5O14P3 → 2,5-Diamino-6-(5'-triphosphoryl-3',4'-trihydroxy-2'-oxopentyl)-amino-4-oxopyrimidine  (cytosol)
   Genes: PICST_34960

696. 2-Amino-4-hydroxy-6-(erythro-1,2,3-trihydroxypropyl) dihydropteridine triphosphate hydrolase
   2,5-Diamino-6-(5'-triphosphoryl-3',4'-trihydroxy-2'-oxopentyl)-amino-4-oxopyrimidine → 2-Amino-4-hydroxy-6-(erythro-1,2,3-trihydroxypropyl)dihydropteridine triphosphate_C9H16N5O13P3 + H2O_H2O  (cytosol)
   Genes: PICST_34960

697. GTP 7,8-8,9-dihydrolase (diphosphate-forming)
   GTP_C10H16N5O14P3 + 3 H2O_H2O → Formate_CH2O2 + 2,5-Diamino-6-(5'-phosphoribosylamino)-4-pyrimidineone_C9H16N5O8P + Diphosphate_P2H4O7  (cytosol)
   Genes: PICST_30471

698. 2,5-Diamino-6-hydroxy-4-(5-phosphoribosylamino)-pyrimidine
   H2O_H2O + 2,5-Diamino-6-(5'-phosphoribosylamino)-4-pyrimidineone_C9H16N5O8P → NH3_NH3 + 5-Amino-6-(5'-phosphoribosylamino)uracil_C9H15N4O9P  (cytosol)
   Genes: PICST_33477

699. Cytidine aminohydrolase
   Cytidine_C9H13N3O5 + H2O_H2O → NH3_NH3 + Uridine_C9H12N2O6  (cytosol)
   Genes: PICST_39066

700. GTP:uridine 5'-phosphotransferase
   GTP_C10H16N5O14P3 + Uridine_C9H12N2O6 → GDP_C10H15N5O11P2 + UMP_C9H13N2O9P  (cytosol)
   Genes: PICST_81319

701. gamma-Amino-gamma-cyanobutanoate aminohydrolase
   3-Indoleacetonitrile_C10H8N2 + 2 H2O_H2O → NH3_NH3 + Indole-3-acetate_C10H9NO2  (cytosol)
   Genes: PICST_36697 and PICST_82428

702. ATPase
   ATP_C10H16N5O13P3 + H2O_H2O → ADP_C10H15N5O10P2 + Orthophosphate_H3PO4  (cytosol)
   Genes: PICST_46961 or PICST_64379 or PICST_87366 or PICST_34770 or PICST_52887 or PICST_54032 or PICST_66830 or PICST_67138 or PICST_71824 or PICST_75017 or PICST_85761 or PICST_90881 or PICST_82327 or PICST_64379 or PICST_73371 or PICST_74899 or PICST_81376 or PICST_30390 or PICST_60178 or PICST_64379 or PICST_73371 or PICST_74899 or PICST_33561 or PICST_67560 or PICST_81178 or PICST_85147 or PICST_67190 or PICST_33561 or PICST_33561 or PICST_67560 or PICST_81178 or PICST_81178 or PICST_85147 or PICST_85147 or PICST_33561 or PICST_67560 or PICST_67560 or PICST_81178 or PICST_85147 or PICST_28495 or PICST_82776 or PICST_84044 or PICST_32083 or PICST_56164 or PICST_67138 or PICST_83848 or PICST_90881 or PICST_33561 or PICST_67560 or PICST_67560 or PICST_81178 or PICST_85147 or PICST_28757 or PICST_45857 or PICST_69996 or PICST_78689 or PICST_79362 or PICST_80235 or PICST_80761 or PICST_84662 or PICST_87680 or PICST_52887 or PICST_54032 or PICST_66830 or PICST_71824 or PICST_75017 or PICST_85761 or PICST_68683 or PICST_89162 or PICST_61200 or PICST_33265 or PICST_41008 or (PICST_82367 and PICST_52887 and PICST_54032 and PICST_66830 and PICST_67138 and PICST_71824 and PICST_75017 and PICST_85761 and PICST_90881 and PICST_52887 and PICST_54032 and PICST_66830 and PICST_67138 and PICST_71824 and PICST_75017 and PICST_85761 and PICST_85543 and PICST_85807 and PICST_52887 and PICST_54032 and PICST_66830 and PICST_71824 and PICST_75017 and PICST_85761) or PICST_52887 or PICST_54032 or PICST_66830 or PICST_67138 or PICST_71824 or PICST_75017 or (PICST_85761 and PICST_31786 and PICST_32083 and PICST_67138 and PICST_83848 and PICST_90881 and PICST_82776 and PICST_84044)

703. ATPase
   ATP_C10H16N5O13P3 + H2O_H2O → ADP_C10H15N5O10P2 + Orthophosphate_H3PO4  (cytosol)
   Genes: PICST_30157 or PICST_33727 or PICST_62265 or PICST_65204 or PICST_83690 or PICST_85702 or PICST_90641 or PICST_71553 or PICST_71553 or PICST_51353 or PICST_54312 or PICST_31907 or PICST_81358 or PICST_87921 or PICST_15102 or PICST_30157 or PICST_53653 or PICST_56808 or PICST_83690 or PICST_85702 or PICST_90641 or PICST_61628 or PICST_15102 or PICST_30157 or PICST_33727 or PICST_53653 or PICST_56808 or PICST_57110 or PICST_62265 or PICST_65204 or PICST_83690 or PICST_85702 or PICST_88824 or PICST_90641 or PICST_51012 or PICST_15102 or PICST_30157 or PICST_53653 or PICST_56808 or PICST_83690 or PICST_85702 or PICST_90641 or PICST_31907 or PICST_81358 or PICST_87921 or PICST_30157 or PICST_33727 or PICST_62265 or PICST_65204 or PICST_83690 or PICST_85702 or PICST_59451 or PICST_30157 or PICST_62265 or PICST_65204 or PICST_83690 or PICST_85702 or PICST_90641 or PICST_60303 or PICST_86369 or PICST_48071 or PICST_28757 or PICST_45857 or PICST_69996 or PICST_78689 or PICST_79362 or PICST_80235 or PICST_80761 or PICST_84662 or PICST_85151 or PICST_87680

704. Polyphosphate polyphosphohydrolase
   409.2 H2O_H2O + Polyphosphate → 409.2 Orthophosphate_H3PO4  (cytosol)
   Genes: PICST_47340

705. GTP diphosphohydrolase (diphosphate-forming);
   GTP_C10H16N5O14P3 + H2O_H2O → GMP_C10H14N5O8P + Diphosphate_P2H4O7  (cytosol)
   Genes: PICST_69362

706. Uridine triphosphate pyrophosphohydrolase
   H2O_H2O + UTP_C9H15N2O15P3 → UMP_C9H13N2O9P + Diphosphate_P2H4O7  (cytosol)
   Genes: PICST_69362

707. GTP phosphohydrolase
   GTP_C10H16N5O14P3 + H2O_H2O → GDP_C10H15N5O11P2 + Orthophosphate_H3PO4  (cytosol)
   Genes: PICST_29756 or PICST_73603 or PICST_63641

708. UDP-glucose glucophosphohydrolase
   H2O_H2O + UDP-glucose_C15H24N2O17P2 → UMP_C9H13N2O9P + D-Glucose 1-phosphate_C6H13O9P  (cytosol)

709. UDP-glucose:alpha-D-galactose-1-phosphate uridylyltransferase
   UDP-glucose_C15H24N2O17P2 + alpha-D-Galactose 1-phosphate ⇌ UDP-D-galactose + D-Glucose 1-phosphate_C6H13O9P  (cytosol)
   Genes: PICST_57493

710. UDP-glucose 4-epimerase
   UDP-glucose_C15H24N2O17P2 ⇌ UDP-D-galactose  (cytosol)
   Genes: PICST_76750

711. NAD+ phosphohydrolase
   H2O_H2O + NAD+_C21H28N7O14P2 → AMP_C10H14N5O7P + Nicotinamide D-ribonucleotide_C11H15N2O8P  (cytosol)
   Genes: PICST_70997

712. ATP:nicotinamide-nucleotide adenylyltransferase
   ATP_C10H16N5O13P3 + Nicotinamide D-ribonucleotide_C11H15N2O8P → NAD+_C21H28N7O14P2 + Diphosphate_P2H4O7  (cytosol)
   Genes: PICST_86133

713. 3-Phospho-D-glycerate:NAD+ 2-oxidoreductase
   NAD+_C21H28N7O14P2 + 3-Phospho-D-glycerate_C3H7O7P → 3-Phosphonooxypyruvate_C3H5O7P + NADH_C21H29N7O14P2 + H+_H  (cytosol)
   Genes: PICST_43416 or PICST_87754

714. dethiobiotin:sulfur sulfurtransferase
   2 S-Adenosyl-L-methionine_C15H22N6O5S + Dethiobiotin_C10H18N2O3 + Sulfur_S + 2 H+_H → 2 L-Methionine_C5H11NO2S + Biotin_C10H16N2O3S + 2 5'-Deoxyadenosine_C10H13N5O3  (cytosol)
   Genes: PICST_30955

715. L-Methionine:tRNAMet ligase (AMP-forming)
   L-Methionine_C5H11NO2S + tRNA(Met) + ATP_C10H16N5O13P3 → AMP_C10H14N5O7P + L-Methionyl-tRNA + Diphosphate_P2H4O7  (cytosol)
   Genes: PICST_76328

716. biotin:CoA ligase (AMP-forming);
   Biotin_C10H16N2O3S + ATP_C10H16N5O13P3 → Biotinyl-5'-AMP_C20H28N7O9PS + Diphosphate_P2H4O7  (cytosol)
   Genes: PICST_69676

717. Biotinyl-5'-AMP:apo-[carboxylase] ligase (AMP-forming)
   Biotinyl-5'-AMP_C20H28N7O9PS + Apo-[carboxylase]_C7H13N3O2R2 → AMP_C10H14N5O7P + Holo-[carboxylase]_C17H27N5O4SR2  (cytosol)
   Genes: PICST_69676

718. S-adenosyl-L-methionine carboxy-lyase
   S-Adenosyl-L-methionine_C15H22N6O5S + H+_H → CO2_CO2 + S-Adenosylmethioninamine_C14H23N6O3S  (cytosol)
   Genes: PICST_85160

719. S-adenosylmethioninamine:cadaverine 3-aminopropyltransferase
   S-Adenosylmethioninamine_C14H23N6O3S + Cadaverine_C5H14N2 → 5'-Methylthioadenosine_C11H15N5O3S + Aminopropylcadaverine_C8H21N3  (cytosol)
   Genes: PICST_40259 and PICST_84352

720. trans-4-Hydroxy-L-proline:NAD+ 5-oxidoreductase
   trans-4-Hydroxy-L-proline_C5H9NO3 + NAD+_C21H28N7O14P2 → L-1-Pyrroline-3-hydroxy-5-carboxylate_C5H7NO3 + NADH_C21H29N7O14P2 + H+_H  (cytosol)
   Genes: PICST_35750

721. ATP:nicotinamide-nucleotide adenylyltransferase
   ATP_C10H16N5O13P3 + Nicotinamide D-ribonucleotide_C11H15N2O8P → NAD+_C21H28N7O14P2 + Diphosphate_P2H4O7  (cytosol)
   Genes: PICST_86133

722. 3-Hydroxy-L-kynurenine hydrolase
   3-Hydroxy-L-kynurenine_C10H12N2O4 + H2O_H2O → L-Alanine_C3H7NO2 + 3-Hydroxyanthranilate_C7H7NO3  (cytosol)
   Genes: PICST_55542

723. 3-Hydroxyanthranilate:oxygen 3,4-oxidoreductase (decyclizing)
   Oxygen_O2 + 3-Hydroxyanthranilate_C7H7NO3 → 2-Amino-3-carboxymuconate semialdehyde_C7H7NO5  (cytosol)
   Genes: PICST_76205

724. 2-Amino-3-carboxymuconate semialdehyde carboxy-lyase
   2-Amino-3-carboxymuconate semialdehyde_C7H7NO5 → CO2_CO2 + 2-Aminomuconate semialdehyde_C6H7NO3  (cytosol)

725. Formylkynurenine hydrolase
   L-Formylkynurenine_C11H12N2O4 + H2O_H2O → L-Alanine_C3H7NO2 + Formylanthranilate_C8H7NO3  (cytosol)
   Genes: PICST_55542

726. 2-phospho-D-glycerate hydro-lyase (phosphoenolpyruvate-forming)
   2-Phospho-D-glycerate_C3H7O7P ⇌ H2O_H2O + Phosphoenolpyruvate_C3H5O6P  (cytosol)
   Genes: PICST_70720

727. 4,5-Dihydro-4-oxo-5-imidazolepropanoate hydro-lyase
   Urocanate_C6H6N2O2 + H2O_H2O → 4-Imidazolone-5-propanoate_C6H8N2O3  (cytosol)

728. 4a-hydroxytetrahydrobiopterin hydro-lyase
   4a-Hydroxytetrahydrobiopterin_C9H15N5O4 ⇌ H2O_H2O + Dihydrobiopterin_C9H13N5O3  (cytosol)

729. Asp-tRNA(Asn):L-glutamine amido-ligase (ADP-forming)
   L-Glutamine_C5H10N2O3 + L-Aspartyl-tRNA(Asn) + ATP_C10H16N5O13P3 + H2O_H2O → L-Glutamate_C5H9NO4 + L-Asparaginyl-tRNA(Asn) + ADP_C10H15N5O10P2 + Orthophosphate_H3PO4  (cytosol)
   Genes: PICST_52015 and PICST_87495

730. Glu-tRNA(Gln):L-glutamine amido-ligase(ADP-forming)
   L-Glutamine_C5H10N2O3 + L-Glutamyl-tRNA(Gln) + ATP_C10H16N5O13P3 + H2O_H2O → L-Glutamate_C5H9NO4 + Glutaminyl-tRNA + ADP_C10H15N5O10P2 + Orthophosphate_H3PO4  (cytosol)
   Genes: PICST_52015 and PICST_87495

731. non-enzymatic
   3-Sulfinylpyruvate_C3H4O5S + H2O_H2O → Sulfite_H2SO3 + Pyruvate_C3H4O3  (cytosol)

732. ATP:4-amino-2-methyl-5-phosphomethylpyrimidine phosphotransferase
   ATP_C10H16N5O13P3 + 4-Amino-2-methyl-5-phosphomethylpyrimidine_C6H10N3O4P → ADP_C10H15N5O10P2 + 2-Methyl-4-amino-5-hydroxymethylpyrimidine diphosphate_C6H11N3O7P2  (cytosol)
   Genes: PICST_70077

733. ATP:lipoate adenylyltransferase
   ATP_C10H16N5O13P3 + Lipoate_C8H14O2S2 → Lipoyl-AMP_C18H26N5O8PS2 + Diphosphate_P2H4O7  (cytosol)
   Genes: PICST_58727

734. lipoate protein ligase
   Lipoyl-AMP_C18H26N5O8PS2 + Apoprotein_NH2R → AMP_C10H14N5O7P + Protein N6-(lipoyl)lysine_C8H14NOS2R  (cytosol)
   Genes: PICST_58727

735. L-Tyrosine:tRNA(Tyr) ligase (AMP-forming)
   L-Tyrosine_C9H11NO3 + tRNA(Tyr) + ATP_C10H16N5O13P3 → AMP_C10H14N5O7P + L-Tyrosyl-tRNA(Tyr) + Diphosphate_P2H4O7  (cytosol)
   Genes: PICST_74631

736. L-Serine:tRNA(Ser) ligase (AMP-forming)
   L-Serine_C3H7NO3 + tRNA(Ser) + ATP_C10H16N5O13P3 → AMP_C10H14N5O7P + L-Seryl-tRNA(Ser) + Diphosphate_P2H4O7  (cytosol)
   Genes: PICST_77516

737. L-Glutamine:tRNA(Gln) ligase (AMP-forming)
   L-Glutamine_C5H10N2O3 + tRNA(Gln) + ATP_C10H16N5O13P3 → AMP_C10H14N5O7P + Glutaminyl-tRNA + Diphosphate_P2H4O7  (cytosol)
   Genes: PICST_72287 or PICST_89978

738. L-Tryptophan -tRNA(Trp) ligase (AMP-forming)
   L-Tryptophan_C11H12N2O2 + tRNA(Trp) + ATP_C10H16N5O13P3 → AMP_C10H14N5O7P + L-Tryptophanyl-tRNA(Trp) + Diphosphate_P2H4O7  (cytosol)
   Genes: PICST_53719

739. L-Phenylalanine:tRNA(Ala) ligase (AMP-forming)
   L-Phenylalanine_C9H11NO2 + tRNA(Phe) + ATP_C10H16N5O13P3 → AMP_C10H14N5O7P + L-Phenylalanyl-tRNA(Phe) + Diphosphate_P2H4O7  (cytosol)
   Genes: PICST_71487 and PICST_72398

740. L-Histidine:tRNA(His) ligase (AMP-forming)
   L-Histidine_C6H9N3O2 + tRNA(His) + ATP_C10H16N5O13P3 → AMP_C10H14N5O7P + L-Histidyl-tRNA(His) + Diphosphate_P2H4O7  (cytosol)
   Genes: PICST_70094

741. L-serine hydro-lyase (adding hydrogen sulfide, L-cysteine-forming)
   L-Serine_C3H7NO3 + Hydrogen sulfide_H2S → L-Cysteine_C3H7NO2S + H2O_H2O  (cytosol)
   Genes: PICST_77227

742. L-serine ammonia-lyase
   L-Serine_C3H7NO3 → NH3_NH3 + Pyruvate_C3H4O3  (cytosol)
   Genes: PICST_30154 and PICST_54974

743. chorismate pyruvate-lyase (amino-accepting; anthranilate-forming)
   L-Glutamine_C5H10N2O3 + Chorismate_C10H10O6 → L-Glutamate_C5H9NO4 + Anthranilate_C7H7NO2 + Pyruvate_C3H4O3  (cytosol)
   Genes: PICST_85710

744. chorismate pyruvate-lyase (4-hydroxybenzoate-forming)
   Chorismate_C10H10O6 → Pyruvate_C3H4O3 + 4-Hydroxybenzoate_C7H6O3  (cytosol)
   Genes: PICST_74393

745. Chorismate pyruvatemutase
   Chorismate_C10H10O6 → Prephenate_C10H10O6  (cytosol)
   Genes: PICST_33690 or PICST_73224

746. prephenate hydro-lyase (decarboxylating; phenylpyruvate-forming)
   Prephenate_C10H10O6 → CO2_CO2 + Phenylpyruvate_C9H8O3 + H2O_H2O  (cytosol)
   Genes: PICST_33690

747. 3-(indol-3-yl)pyruvate carboxy-lyase
   Phenylpyruvate_C9H8O3 → CO2_CO2 + Phenylacetaldehyde_C8H8O  (cytosol)

748. S-Adenosyl-L-methionine:uroporphyrin-III C-methyltransferase
   Fe2+_Fe + Sirohydrochlorin_C42H46N4O16 → 2 H+_H + Siroheme_C42H44FeN4O16  (cytosol)
   Genes: PICST_63116

749. S-Adenosyl-L-methionine:zymosterol C-methyltransferase
   S-Adenosyl-L-methionine_C15H22N6O5S + Zymosterol_C27H44O → S-Adenosyl-L-homocysteine_C14H20N6O5S + Fecosterol_C28H46O  (cytosol)
   Genes: PICST_80971

750. Isomerases
   Fecosterol_C28H46O → Episterol_C28H46O  (cytosol)
   Genes: PICST_73274

751. S-Adenosyl-L-methionine:cytochrome-c-L-lysine N6-methyltransferase
   S-Adenosyl-L-methionine_C15H22N6O5S + Protein N6-methyl-L-lysine_C8H15N3O2R2 → S-Adenosyl-L-homocysteine_C14H20N6O5S + Protein N6,N6-dimethyl-L-lysine_C9H17N3O2R2  (cytosol)
   Genes: PICST_31672 or PICST_32740 or PICST_41120

752. S-Adenosyl-L-methionine:cytochrome-c-L-lysine N6-methyltransferase
   S-Adenosyl-L-methionine_C15H22N6O5S + Protein N6,N6-dimethyl-L-lysine_C9H17N3O2R2 → S-Adenosyl-L-homocysteine_C14H20N6O5S + Protein N6,N6,N6-trimethyl-L-lysine_C10H20N3O2R2  (cytosol)
   Genes: PICST_31672 or PICST_32740 or PICST_41120

753. histone-lysine N-methyltransferase
   Protein lysine_C7H13N3O2R2 + S-Adenosyl-L-methionine_C15H22N6O5S → Protein N6-methyl-L-lysine_C8H15N3O2R2 + S-Adenosyl-L-homocysteine_C14H20N6O5S  (cytosol)
   Genes: PICST_31672 or PICST_32740 or PICST_41120

754. S-Adenosyl-L-methionine:phosphatidylethanolamine N-methyltransferase
   S-Adenosyl-L-methionine_C15H22N6O5S + Phosphatidyl-N-methylethanolamine_C8H14NO8PR2 → S-Adenosyl-L-homocysteine_C14H20N6O5S + Phosphatidyl-N-dimethylethanolamine_C9H16NO8PR2  (cytosol)
   Genes: PICST_57055

755. S-Adenosyl-L-methionine:phosphatidyl-N-methylethanolamine N-methyltransferase
   S-Adenosyl-L-methionine_C15H22N6O5S + Phosphatidyl-N-dimethylethanolamine_C9H16NO8PR2 → S-Adenosyl-L-homocysteine_C14H20N6O5S + Phosphatidylcholine_C10H18NO8PR2  (cytosol)
   Genes: PICST_57055

756. Transferases
   Phosphatidylethanolamine_C7H12NO8PR2 + G00146 → Diacylglycerol_C5H6O5R2 + G00147  (cytosol)
   Genes: PICST_66043 or PICST_30785

757. Phosphatidylinositol glycan
   Phosphatidylethanolamine_C7H12NO8PR2 + (GlcN)1 (Ino(acyl)-P)1 (Man)4 (EtN)2 (P)2 ⇌ Diacylglycerol_C5H6O5R2 + (GlcN)1 (Ino(acyl)-P)1 (Man)4 (EtN)3 (P)3  (cytosol)
   Genes: PICST_66043 or PICST_30785

758. Transferases
   Phosphatidylethanolamine_C7H12NO8PR2 + G00140 ⇌ Diacylglycerol_C5H6O5R2 + G00141  (cytosol)
   Genes: PICST_66043 or PICST_30785

759. Glycosyltransferases
   Dolichyl phosphate D-mannose + G00147 → Dolichyl phosphate + G00148  (cytosol)
   Genes: PICST_45091 or PICST_54201 or PICST_72561 or PICST_76016 or PICST_53938 or PICST_34399 or PICST_54322 or PICST_29656 or PICST_58858 or PICST_53825 or PICST_73033 or PICST_75433 or PICST_29880 or PICST_51290 or PICST_51290 or PICST_73033 or PICST_43096 or PICST_83561 or PICST_71165

760. Glycosyltransferases
   Dolichyl phosphate D-mannose + G00148 → Dolichyl phosphate + G00149  (cytosol)
   Genes: PICST_45091 or PICST_54201 or PICST_72561 or PICST_76016 or PICST_53938 or PICST_34399 or PICST_54322 or PICST_29656 or PICST_58858 or PICST_53825 or PICST_73033 or PICST_75433 or PICST_29880 or PICST_51290 or PICST_51290 or PICST_73033 or PICST_43096 or PICST_83561 or PICST_71165

761. Transferases
   Phosphatidylethanolamine_C7H12NO8PR2 + G00149 → Diacylglycerol_C5H6O5R2 + G13044  (cytosol)
   Genes: PICST_66043 or PICST_30785

762. butyryl-[acyl-carrier protein]:malonyl-[acyl-carrier-protein]
   Malonyl-[acyl-carrier protein]_C3H3O3SR + Butyryl-[acp]_C4H7OSR → CO2_CO2 + Acyl-carrier protein_HSR + 3-Oxohexanoyl-[acp]_C6H9O2SR  (cytosol)
   Genes: PICST_80966 and PICST_85125

763. hexanoyl-[acyl-carrier protein]:malonyl-[acyl-carrier-protein]
   Malonyl-[acyl-carrier protein]_C3H3O3SR + Hexanoyl-[acp]_C6H11OSR → CO2_CO2 + Acyl-carrier protein_HSR + 3-Oxooctanoyl-[acp]_C8H13O2SR  (cytosol)
   Genes: PICST_80966 and PICST_85125

764. Octanoyl-[acyl-carrier protein]:malonyl-[acyl-carrier-protein]
   Malonyl-[acyl-carrier protein]_C3H3O3SR + Octanoyl-[acp]_C8H15OSR → CO2_CO2 + Acyl-carrier protein_HSR + 3-Oxodecanoyl-[acp]_C10H17O2SR  (cytosol)
   Genes: PICST_80966 and PICST_85125

765. Decanoyl-[acyl-carrier protein]:malonyl-[acyl-carrier-protein]
   Malonyl-[acyl-carrier protein]_C3H3O3SR + Decanoyl-[acp]_C10H19OSR → CO2_CO2 + Acyl-carrier protein_HSR + 3-Oxododecanoyl-[acp]_C12H21O2SR  (cytosol)
   Genes: PICST_80966 and PICST_85125

766. dodecanoyl-[acyl-carrier-protein]:malonyl-[acyl-carrier-protein]
   Malonyl-[acyl-carrier protein]_C3H3O3SR + Dodecanoyl-[acyl-carrier protein]_C12H23OSR → CO2_CO2 + Acyl-carrier protein_HSR + 3-Oxotetradecanoyl-[acp]_C14H25O2SR  (cytosol)
   Genes: PICST_80966 and PICST_85125

767. Tetradecanoyl-[acyl-carrier protein]:malonyl-[acyl-carrier-protein]
   Malonyl-[acyl-carrier protein]_C3H3O3SR + Tetradecanoyl-[acp]_C14H27OSR → CO2_CO2 + Acyl-carrier protein_HSR + 3-Oxohexadecanoyl-[acp]_C16H29O2SR  (cytosol)
   Genes: PICST_80966 and PICST_85125

768. acyl-[acyl-carrier-protein]:malonyl-[acyl-carrier-protein]
   Malonyl-[acyl-carrier protein]_C3H3O3SR + Hexadecanoyl-[acp]_C16H31OSR → CO2_CO2 + Acyl-carrier protein_HSR + 3-Oxostearoyl-[acp]_C18H33O2SR  (cytosol)
   Genes: PICST_80966 and PICST_85125

769. UDP-glucose:glycogen
   UDP-glucose_C15H24N2O17P2 → H+_H + UDP_C9H14N2O12P2 + Glycogen_C24H42O21  (cytosol)
   Genes: PICST_81231

770. UDPglucose:D-glucose-6-phosphate 1-alpha-D-glucosyltransferase
   alpha-D-Glucose 6-phosphate_C6H13O9P + UDP-glucose_C15H24N2O17P2 → UDP_C9H14N2O12P2 + alpha,alpha'-Trehalose 6-phosphate_C12H23O14P  (cytosol)
   Genes: PICST_41330 or PICST_60441

771. UDPglucose:1,3-beta-D-glucan 3-beta-D-glucosyltransferase
   UDP-glucose_C15H24N2O17P2 → UDP_C9H14N2O12P2 + 1,3-beta-D-Glucan  (cytosol)
   Genes: PICST_38184 and PICST_67249 and PICST_86938

772. UDP-glucose:N-acylsphingosine D-glucosyltransferase
   N-Acylsphingosine_C19H36NO3R + UDP-glucose_C15H24N2O17P2 → Glucosylceramide_C25H46NO8R + UDP_C9H14N2O12P2  (cytosol)
   Genes: PICST_34303

773. ALG9
   Dolichyl phosphate D-mannose + (GlcNAc)2(Man)6(PP-Dol)1 → Dolichyl phosphate + (GlcNAc)2(Man)7(PP-Dol)1  (cytosol)
   Genes: PICST_58095 or PICST_31100

774. ALG12
   Dolichyl phosphate D-mannose + (GlcNAc)2(Man)7(PP-Dol)1 → Dolichyl phosphate + (GlcNAc)2(Man)8(PP-Dol)1  (cytosol)
   Genes: PICST_58095 or PICST_31100

775. ALG9
   Dolichyl phosphate D-mannose + (GlcNAc)2(Man)8(PP-Dol)1 → Dolichyl phosphate + (GlcNAc)2(Man)9(PP-Dol)1  (cytosol)
   Genes: PICST_58095 or PICST_31100

776. ALG10
   Dolichyl beta-D-glucosyl phosphate + (Glc)2(GlcNAc)2(Man)9(PP-Dol)1 → Dolichyl phosphate + (Glc)3(GlcNAc)2(Man)9(PP-Dol)1  (cytosol)
   Genes: PICST_45091 or PICST_54201 or PICST_72561 or PICST_76016 or PICST_53938 or PICST_34399 or PICST_54322 or PICST_29656 or PICST_58858 or PICST_53825 or PICST_73033 or PICST_75433 or PICST_29880 or PICST_51290 or PICST_51290 or PICST_73033 or PICST_43096 or PICST_83561 or PICST_71165

777. STT
   Protein asparagine_C5H7N3O3R2 + (Glc)3(GlcNAc)2(Man)9(PP-Dol)1 → Dolichyl diphosphate + (Glc)3(GlcNAc)2(Man)9(Asn)1  (cytosol)
   Genes: PICST_82607 or PICST_86222

778. 10-Formyltetrahydrofolate:5'-phosphoribosyl-5-amino-4-
   10-Formyltetrahydrofolate_C20H23N7O7 + 1-(5'-Phosphoribosyl)-5-amino-4-imidazolecarboxamide_C9H15N4O8P → Tetrahydrofolate_C19H23N7O6 + 1-(5'-Phosphoribosyl)-5-formamido-4-imidazolecarboxamide_C10H15N4O9P  (cytosol)
   Genes: PICST_68505

779. Phsophatidyl-L-serine carboxy-lyase
   Phosphatidylserine_C8H12NO10PR2 → CO2_CO2 + Phosphatidylethanolamine_C7H12NO8PR2  (cytosol)
   Genes: PICST_40695

780. D-erythro-1-(Imidazol-4-yl)glycerol 3-phosphate hydro-lyase
   D-erythro-1-(Imidazol-4-yl)glycerol 3-phosphate_C6H11N2O6P → 3-(Imidazol-4-yl)-2-oxopropyl phosphate_C6H9N2O5P + H2O_H2O  (cytosol)

781. GTP diphosphate-lyase (cyclizing; 3',5'-cyclic-GMP-forming)
   GTP_C10H16N5O14P3 → 3',5'-Cyclic GMP_C10H12N5O7P + Diphosphate_P2H4O7  (cytosol)
   Genes: PICST_67440

782. D-4-Hydroxy-2-oxoglutarate glyoxylate-lyase
   D-4-Hydroxy-2-oxoglutarate_C5H6O6 → Pyruvate_C3H4O3 + Glyoxylate_C2H2O3  (cytosol)

783. L-Lysine:tRNALys ligase (AMP-forming)
   L-Lysine_C6H14N2O2 + tRNA(Lys) + ATP_C10H16N5O13P3 → AMP_C10H14N5O7P + L-Lysyl-tRNA + Diphosphate_P2H4O7  (cytosol)
   Genes: PICST_42797 or PICST_74513

784. L-Isoleucine:tRNA(Ile) ligase (AMP-forming)
   L-Isoleucine_C6H13NO2 + tRNA(Ile) + ATP_C10H16N5O13P3 → AMP_C10H14N5O7P + L-Isoleucyl-tRNA(Ile) + Diphosphate_P2H4O7  (cytosol)
   Genes: PICST_83229

785. L-Valine:tRNAVal ligase (AMP-forming)
   L-Valine_C5H11NO2 + tRNA(Val) + ATP_C10H16N5O13P3 → AMP_C10H14N5O7P + L-Valyl-tRNA(Val) + Diphosphate_P2H4O7  (cytosol)
   Genes: PICST_72245

786. L-Leucine:tRNA(Leu) ligase (AMP-forming)
   L-Leucine_C6H13NO2 + tRNA(Leu) + ATP_C10H16N5O13P3 → AMP_C10H14N5O7P + L-Leucyl-tRNA + Diphosphate_P2H4O7  (cytosol)
   Genes: PICST_77997

787. 3-Sulfino-L-alanine carboxy-lyase
   3-Sulfino-L-alanine_C3H7NO4S → CO2_CO2 + Hypotaurine_C2H7NO2S  (cytosol)
   Genes: PICST_40180 or PICST_55334 or PICST_87778

788. Isomerases
   4alpha-Methylzymosterol_C28H46O ⇌ Zymosterol_C27H44O  (cytosol)

789. delta8,24-Cholestadien-3beta-ol delta7-delta8-isomerase
   Zymosterol_C27H44O → 5alpha-Cholesta-7,24-dien-3beta-ol_C27H44O  (cytosol)

790. 5alpha-Cholest-7-en-3beta-ol delta7-delta8-isomerase
   5alpha-Cholest-8-en-3beta-ol_C27H46O → 5alpha-Cholest-7-en-3beta-ol_C27H46O  (cytosol)

791. 4-Hydroxyphenylpyruvate:oxygen oxidoreductase
   Oxygen_O2 + 3-(4-Hydroxyphenyl)pyruvate_C9H8O4 → CO2_CO2 + Homogentisate_C8H8O4  (cytosol)
   Genes: PICST_46345

792. Nicotinate-nucleotide:pyrophosphate phosphoribosyltransferase
   5-Phospho-alpha-D-ribose 1-diphosphate_C5H13O14P3 + Pyridine-2,3-dicarboxylate_C7H5NO4 → CO2_CO2 + Nicotinate D-ribonucleotide_C11H15NO9P + Diphosphate_P2H4O7  (cytosol)
   Genes: PICST_36541

793. Lyases
   3-Hydroxyoctadecanoyl-[acp]_C18H35O2SR → (2E)-Octadecenoyl-[acp]_C18H33OSR + H2O_H2O  (cytosol)
   Genes: PICST_80966 and PICST_85125

794. 3-Hydroxydocosanoyl-CoA dehydrogenase
   3-Hydroxyhexacosanoyl-CoA → (2E)-Hexacosanoyl-CoA + H2O_H2O  (cytosol)

795. 3-Hydroxydocosanoyl-CoA dehydrogenase
   3-Hydroxytetracosanoyl-CoA → (2E)-Tetracosanoyl-CoA + H2O_H2O  (cytosol)

796. 3-Hydroxydocosanoyl-CoA dehydrogenase
   3-Hydroxydocosanoyl-CoA → (2E)-Docosanoyl-CoA + H2O_H2O  (cytosol)

797. 3-Hydroxyeicosanoyl-CoA dehydrogenase
   3-Hydroxyeicosanoyl-CoA → (2E)-Eicosanoyl-CoA + H2O_H2O  (cytosol)

798. acyl-CoA desaturase
   2 H2O_H2O + (9Z,12Z,15Z)-Octadecatrienoyl-CoA_C39H64N7O17P3S → 2 H+_H + Oxygen_O2 + (9Z,12Z)-Octadecadienoyl-CoA_C39H66N7O17P3S  (peroxisome)
   Genes: PICST_48736 and PICST_70693

799. (S)-malate:NAD+ oxidoreductase
   Oxaloacetate_C4H4O5 + NADH_C21H29N7O14P2 + H+_H → (S)-Malate_C4H6O5 + NAD+_C21H28N7O14P2  (peroxisome)
   Genes: PICST_40132 or PICST_66451 or PICST_78343

800. (S)-3-Hydroxyhexacosanoyl-CoA:NAD+ oxidoreductase
   NAD+_C21H28N7O14P2 + (S)-3-Hydroxyhexacosanoyl-CoA → NADH_C21H29N7O14P2 + H+_H + 3-Oxohexacosanoyl-CoA  (peroxisome)
   Genes: PICST_79198 or PICST_38255 or PICST_86346

801. Docosanoyl-CoA:acetyl-CoA C-acyltransferase
   CoA_C21H36N7O16P3S + 3-Oxohexacosanoyl-CoA → Acetyl-CoA_C23H38N7O17P3S + Tetracosanoyl-CoA_C45H82N7O17P3S  (peroxisome)
   Genes: PICST_55180 or PICST_67034 or PICST_79854

802. acetyl-CoA:oxaloacetate C-acetyltransferase (thioester-hydrolysing)
   Acetyl-CoA_C23H38N7O17P3S + H2O_H2O + Oxaloacetate_C4H4O5 → CoA_C21H36N7O16P3S + Citrate_C6H8O7  (peroxisome)

803. butanoyl-CoA:acetyl-CoA C-butanoyltransferase
   CoA_C21H36N7O16P3S + 3-Oxohexanoyl-CoA_C27H44N7O18P3S → Acetyl-CoA_C23H38N7O17P3S + Butanoyl-CoA_C25H42N7O17P3S  (peroxisome)
   Genes: PICST_55180 or PICST_67034 or PICST_79854

804. acetyl-CoA:glyoxylate C-acetyltransferase (thioester-hydrolysing,
   Acetyl-CoA_C23H38N7O17P3S + H2O_H2O + Glyoxylate_C2H2O3 → (S)-Malate_C4H6O5 + CoA_C21H36N7O16P3S  (peroxisome)
   Genes: PICST_53620

805. Octanoyl-CoA:acetyl-CoA C-acyltransferase
   CoA_C21H36N7O16P3S + 3-Oxodecanoyl-CoA_C31H52N7O18P3S → Acetyl-CoA_C23H38N7O17P3S + Octanoyl-CoA_C29H50N7O17P3S  (peroxisome)
   Genes: PICST_55180 or PICST_67034 or PICST_79854

806. Octanoyl-CoA:oxygen 2-oxidoreductase
   Oxygen_O2 + Octanoyl-CoA_C29H50N7O17P3S → H2O2_H2O2 + trans-Oct-2-enoyl-CoA_C29H48N7O17P3S  (peroxisome)
   Genes: PICST_39759 or PICST_75424

807. (S)-Hydroxyoctanoyl-CoA hydro-lyase
   H2O_H2O + trans-Oct-2-enoyl-CoA_C29H48N7O17P3S → (S)-Hydroxyoctanoyl-CoA_C29H50N7O18P3S  (peroxisome)
   Genes: PICST_30193 and PICST_32846

808. (S)-hydroxyoctanoyl-CoA:NAD+ oxidoreductase
   NAD+_C21H28N7O14P2 + (S)-Hydroxyoctanoyl-CoA_C29H50N7O18P3S → NADH_C21H29N7O14P2 + H+_H + 3-Oxooctanoyl-CoA_C29H48N7O18P3S  (peroxisome)
   Genes: PICST_79198 or PICST_38255 or PICST_86346

809. Hexanoyl-CoA:acetyl-CoA C-acyltransferase
   CoA_C21H36N7O16P3S + 3-Oxooctanoyl-CoA_C29H48N7O18P3S → Acetyl-CoA_C23H38N7O17P3S + Hexanoyl-CoA_C27H46N7O17P3S  (peroxisome)
   Genes: PICST_55180 or PICST_67034 or PICST_79854

810. Hexanoyl-CoA:(acceptor) 2,3-oxidoreductase
   Oxygen_O2 + Hexanoyl-CoA_C27H46N7O17P3S → H2O2_H2O2 + trans-Hex-2-enoyl-CoA_C27H44N7O17P3S  (peroxisome)
   Genes: PICST_39759 or PICST_75424

811. (S)-Hydroxyhexanoyl-CoA hydro-lyase
   H2O_H2O + trans-Hex-2-enoyl-CoA_C27H44N7O17P3S → (S)-Hydroxyhexanoyl-CoA_C27H46N7O18P3S  (peroxisome)
   Genes: PICST_30193 and PICST_32846

812. (S)-hydroxyhexanoyl-CoA:NAD+ oxidoreductase
   NAD+_C21H28N7O14P2 + (S)-Hydroxyhexanoyl-CoA_C27H46N7O18P3S → NADH_C21H29N7O14P2 + H+_H + 3-Oxohexanoyl-CoA_C27H44N7O18P3S  (peroxisome)
   Genes: PICST_79198 or PICST_38255 or PICST_86346

813. Lauroyl-CoA:acetyl-CoA C-acyltransferase
   CoA_C21H36N7O16P3S + 3-Oxotetradecanoyl-CoA_C35H60N7O18P3S → Acetyl-CoA_C23H38N7O17P3S + Dodecanoyl-CoA_C33H58N7O17P3S  (peroxisome)
   Genes: PICST_55180 or PICST_67034 or PICST_79854

814. Lauroyl-CoA:(acceptor) 2,3-oxidoreductase
   Oxygen_O2 + Dodecanoyl-CoA_C33H58N7O17P3S → H2O2_H2O2 + 2-trans-Dodecenoyl-CoA_C33H56N7O17P3S  (peroxisome)
   Genes: PICST_39759 or PICST_75424

815. (S)-3-Hydroxydodecanoyl-CoA hydro-lyase
   H2O_H2O + 2-trans-Dodecenoyl-CoA_C33H56N7O17P3S → (S)-3-Hydroxydodecanoyl-CoA_C33H58N7O18P3S  (peroxisome)
   Genes: PICST_30193 and PICST_32846

816. (S)-3-hydroxydodecanoyl-CoA:NAD+ oxidoreductase
   NAD+_C21H28N7O14P2 + (S)-3-Hydroxydodecanoyl-CoA_C33H58N7O18P3S → NADH_C21H29N7O14P2 + H+_H + 3-Oxododecanoyl-CoA_C33H56N7O18P3S  (peroxisome)
   Genes: PICST_79198 or PICST_38255 or PICST_86346

817. Decanoyl-CoA:acetyl-CoA C-acyltransferase
   CoA_C21H36N7O16P3S + 3-Oxododecanoyl-CoA_C33H56N7O18P3S → Acetyl-CoA_C23H38N7O17P3S + Decanoyl-CoA_C31H54N7O17P3S  (peroxisome)
   Genes: PICST_55180 or PICST_67034 or PICST_79854

818. Decanoyl-CoA:(acceptor) 2,3-oxidoreductase
   Oxygen_O2 + Decanoyl-CoA_C31H54N7O17P3S → H2O2_H2O2 + trans-Dec-2-enoyl-CoA_C31H52N7O17P3S  (peroxisome)
   Genes: PICST_39759 or PICST_75424

819. (S)-Hydroxydecanoyl-CoA hydro-lyase
   H2O_H2O + trans-Dec-2-enoyl-CoA_C31H52N7O17P3S → (S)-Hydroxydecanoyl-CoA_C31H54N7O18P3S  (peroxisome)
   Genes: PICST_30193 and PICST_32846

820. (S)-hydroxydecanoyl-CoA:NAD+ oxidoreductase
   NAD+_C21H28N7O14P2 + (S)-Hydroxydecanoyl-CoA_C31H54N7O18P3S → NADH_C21H29N7O14P2 + H+_H + 3-Oxodecanoyl-CoA_C31H52N7O18P3S  (peroxisome)
   Genes: PICST_79198 or PICST_38255 or PICST_86346